Left side:
- 17beta-hydroxy-5alpha-androstan-3,11-dione [11-oxo-5α-dihydrotestosterone]: CHEBI:234448; formula C19H28O3, charge 0; SMILES C[C@]12CCC(=O)C[C@@H]1CC[C@H]1[C@@H]3CC[C@H](O)[C@@]3(C)CC(=O)[C@@H]12
- NADPH [NADPH(4−)]: CHEBI:57783; formula C21H26N7O17P3, charge -4; SMILES NC(=O)C1=CN([C@@H]2O[C@H](COP(=O)([O-])OP(=O)([O-])OC[C@H]3O[C@@H](n4cnc5c(N)ncnc54)[C@H](OP(=O)([O-])[O-])[C@@H]3O)[C@@H](O)[C@H]2O)C=CC1
- H(+) [hydron]: CHEBI:15378; formula H, charge 1; SMILES [H+]
Right side:
- 3alpha,17beta-dihydroxy-5alpha-androstan-11-one [11-keto-5α-androstane-3α,17β-diol]: CHEBI:234449; formula C19H30O3, charge 0; SMILES C[C@]12CC[C@@H](O)C[C@@H]1CC[C@H]1[C@@H]3CC[C@H](O)[C@@]3(C)CC(=O)[C@@H]12
- NADP(+) [NADP(3−)]: CHEBI:58349; formula C21H25N7O17P3, charge -3; SMILES NC(=O)c1ccc[n+]([C@@H]2O[C@H](COP(=O)([O-])OP(=O)([O-])OC[C@H]3O[C@@H](n4cnc5c(N)ncnc54)[C@H](OP(=O)([O-])[O-])[C@@H]3O)[C@@H](O)[C@H]2O)c1
Reaction SMILES (left to right): [H][C@@]12CC[C@@]3([H])[C@]4([H])CC[C@H](O)[C@@]4(C)CC(=O)[C@]3([H])[C@@]1(C)CCC(=O)C2.NC(=O)C1=CN([C@@H]2O[C@H](COP(=O)([O-])OP(=O)([O-])OC[C@H]3O[C@@H](N4C=NC5=C4N=CN=C5N)[C@H](OP(=O)([O-])[O-])[C@@H]3O)[C@@H](O)[C@H]2O)C=CC1.[H+]>>[H][C@@]12CC[C@@]3([H])[C@]4([H])CC[C@H](O)[C@@]4(C)CC(=O)[C@]3([H])[C@@]1(C)CC[C@@H](O)C2.NC(=O)C1=CC=C[N+]([C@@H]2O[C@H](COP(=O)([O-])OP(=O)([O-])OC[C@H]3O[C@@H](N4C=NC5=C4N=CN=C5N)[C@H](OP(=O)([O-])[O-])[C@@H]3O)[C@@H](O)[C@H]2O)=C1
Status: approved, chemically balanced.

Enzymes curated in Swiss-Prot (5 proteins, 4 organisms):
- Homo sapiens (Human): AKR1C4, Aldo-keto reductase family 1 member C4 (P17516; physiological direction left-to-right; experimental; PMID:31926269); AKR1C2, Aldo-keto reductase family 1 member C2 (P52895; physiological direction left-to-right; experimental; PMID:31926269)
- Bos taurus (Bovine): AKR1C4, Aldo-keto reductase family 1 member C4 (P52898; physiological direction left-to-right; by similarity)
- Macaca fascicularis (Crab-eating macaque) (Cynomolgus monkey): AKR1C4, Aldo-keto reductase family 1 member C4 (Q95JH5; physiological direction left-to-right; by similarity)
- Macaca fuscata fuscata (Japanese macaque): AKR1C4, Aldo-keto reductase family 1 member C4 (Q95JH4; physiological direction left-to-right; by similarity)

Literature: PMID:31926269

These participants make up RHEA:85559: 17beta-hydroxy-5alpha-androstan-3,11-dione + NADPH + H(+) = 3alpha,17beta-dihydroxy-5alpha-androstan-11-one + NADP(+)
Gene Ontology function: GO:0140169 3-alpha-hydroxysteroid 3-dehydrogenase [NAD(P)+] activity
Specific form of: a 3alpha-hydroxysteroid + NADP(+) = a 3-oxosteroid + NADPH + H(+) (RHEA:34783)
